Biosynthetic gene clusters and (B) the proposed biosynthetic pathways of helvamide B and arizonamides
Discovery
of Noncanonical Iron and 2-Oxoglutarate
Dependent Enzymes Involved in C–C and C–N Bond Formation
in Biosynthetic Pathways. Yaoyao Shen, et al. ACS Bio Med Chem Au. 2025 Apr 16;5(2). PMC12006828, F11

(A) Biosynthetic gene clusters and (B) the proposed biosynthetic pathways of helvamide B and arizonamides. (C) Proposed mechanisms for helvamide B and arizonamides A and B catalyzed by Hvm1 and ParG with helvamide as the substrate. (D) Proposed mechanisms for arizolidines A and B catalyzed by ParG using arizonamide A as the substrate

Candidate Homo sapiens genes, from OCR of the figure and alias matching: CBS, PARG, ATR
